Schematic diagram showing the convergence of WNT and NOTCH signaling onto cell cycle regulation
Molecular Profiles of Parvalbumin-Immunoreactive Neurons in the Superior Temporal Cortex in Schizophrenia. Charmaine Y. Pietersen, et al. J Neurogenet. ;28(0):70-85. PMC4633016, Figure 3

Schematic diagram showing the convergence of WNT and NOTCH signaling onto cell cycle regulation. Modified GeneGo pathway diagram showing that aberrant WNT and NOTCH signaling in schizophrenia may contribute to cell cycle dysregulation (see text for details). FZD1, frizzled family receptor 1; EGFR, epidermal growth factor receptor; LEF1, lymphoid enhancer-binding factor 1; TCF, transcription factor 1; RBPJ, recombination signal binding protein for immunoglobulin kappa J region.

Automatic matches of the figure's words to Homo sapiens gene names (unchecked): FZD1, EGFR, CTNNB1, NOTCH1, LEF1, RBPJ, CCND1
